A human disease entry

Name of this disease: Xanthoma
KEGG disease H01661
Also called: Xanthomatosis
Category: Skin disease; Inherited metabolic disorder

Xanthomas are benign and usually yellow plaques, papules, or nodules that develop in the cutis and subcutaneous tissue. They evolve as clusters of foam cells and favor the neck, upper trunk, flexural folds and periorbital region. The foam cells are formed from macrophages as a consequence of gradual intracellular accumulation of lipids taken up by specific receptors or by the mechanism of phagocytosis. They are seen in several lipidoses and are usually indicative of a derangement in lipoprotein metabolism, in particular familial hypercholesterolemia. Prevention of xanthomas goes hand in hand with the management of the underlying disorders of lipid metabolism. Normolipemic xanthomatosis may be seen in several rare conditions.

Subgroups
- Cerebrotendinous xanthomatosis

Classification
- Human diseases in ICD-11 classification > 14 Diseases of the skin > Metabolic or nutritional disorders affecting the skin > EB90  Dermatoses resulting from disturbed metabolic processes

Cross-references
- ICD-11: EB90.2
- MeSH: D014973
- OMIM: 602247

References
- Zak A et al. Xanthomas: clinical and pathophysiological relations. Biomed Pap Med Fac Univ Palacky Olomouc Czech Repub 158:181-8 (2014) doi:10.5507/bp.2014.016
- Babu R et al. Giant Tuberous Xanthomas in a Case of Type IIA Hypercholesterolemia. J Cutan Aesthet Surg 5:204-6 (2012) doi:10.4103/0974-2077.101384
- Miyagawa F et al. Successful treatment of diffuse normolipemic plane xanthoma with probucol. Case Rep Dermatol 5:148-51 (2013) PMID:23741215 [drug]
- Pietroleonardo L and Ruzicka T. Skin manifestations in familial heterozygous hypercholesterolemia. Acta Dermatovenerol Alp Pannonica Adriat 18:183-7 (2009)
